A lipid-related gene of Arabidopsis thaliana (LIPID MAPS Proteome Database).

EC Number: 3.1.3.16
Biophysicochemical Properties: pH dependence: Optimum pH is 8. {ECO:0000269 PubMed:11882947};
Catalytic Activity: [a protein]-serine/threonine phosphate + H(2)O = [a protein]-serine/threonine + phosphate.
Cofactor: Name=Mg(2+); Xref=ChEBI:CHEBI:18420; Evidence={ECO:0000269 PubMed:11882947}; Name=Mn(2+); Xref=ChEBI:CHEBI:29035; Evidence={ECO:0000269 PubMed:11882947}; Note=Binds 2 magnesium or manganese ions per subunit. {ECO:0000269 PubMed:11882947};
Enzyme Regulation: Phosphatase activity repressed by oxidized ATGPX3, free fatty acids (e.g. arachidonic acid (20:4) and Linolenic acid (18:3)) and by H(2)O(2). Repressed by PYR/PYL/RCAR ABA receptors in an ABA-dependent manner. {ECO:0000269 PubMed:11882947, ECO:0000269 PubMed:19407142, ECO:0000269 PubMed:19769575}.
Function: Repressor of the abscisic acid (ABA) signaling pathway that regulates numerous ABA responses, such as stomatal closure, osmotic water permeability of the plasma membrane (Pos), high light stress, response to glucose, seed germination and inhibition of vegetative growth. During the stomatal closure regulation, modulates the inward calcium-channel permeability as well as H(2)O(2) and oxidative burst in response to ABA and dehydration. Controls negatively fibrillin that is involved in mediating ABA- induced photoprotection. May be implicated in ABA content regulation. Involved in acquired thermotolerance of root growth and seedling survival. Required for the Erwinia amylovora harpin- induced (HrpN) drought tolerance. Involved in the hydrotropic response. {ECO:0000269 PubMed:10488243, ECO:0000269 PubMed:10872217, ECO:0000269 PubMed:10950871, ECO:0000269 PubMed:11208021, ECO:0000269 PubMed:11701885, ECO:0000269 PubMed:11707572, ECO:0000269 PubMed:12119381, ECO:0000269 PubMed:12194854, ECO:0000269 PubMed:12232276, ECO:0000269 PubMed:12447533, ECO:0000269 PubMed:12609042, ECO:0000269 PubMed:14576281, ECO:0000269 PubMed:14596925, ECO:0000269 PubMed:15599761, ECO:0000269 PubMed:15923322, ECO:0000269 PubMed:16339784, ECO:0000269 PubMed:16571665, ECO:0000269 PubMed:18278579, ECO:0000269 PubMed:8787023, ECO:0000269 PubMed:9090884, ECO:0000269 PubMed:9108297, ECO:0000269 PubMed:9165752, ECO:0000269 PubMed:9276963}.
Induction: Repressed by MYB44 and ERF4. Induced by salt stress and ABA. {ECO:0000269 PubMed:14731256, ECO:0000269 PubMed:16021341, ECO:0000269 PubMed:16998070, ECO:0000269 PubMed:18162593}.
Similarity: Belongs to the PP2C family. {ECO:0000305}.
Similarity: Contains 1 PP2C-like domain. {ECO:0000305}.
Subunit: Interacts with CIPK15/PKS3, GPX3, SCAR1, SCAR2, SCAR3 and SCARL. Interacts also with CIPK24/SOS2. Binds to the fibrillin precursor protein. Interacts with ABA-bounded PYR1, PYL1, PYL2, PYL3, PYL4, PYL5, PYL6, PYL8 and PYL9, and with free PYL2, PYL3 and PYL4. {ECO:0000269 PubMed:12194854, ECO:0000269 PubMed:14504388, ECO:0000269 PubMed:16571665, ECO:0000269 PubMed:16998070, ECO:0000269 PubMed:17267444, ECO:0000269 PubMed:19407142, ECO:0000269 PubMed:19407143, ECO:0000269 PubMed:19769575}.
KEGG pathways: Plant hormone signal transduction
GO function: metal ion binding (IEA); protein serine/threonine phosphatase activity (ISS)
GO process: abscisic acid-activated signaling pathway (IEA); negative regulation of abscisic acid-activated signaling pathway (IGI); negative regulation of protein kinase activity (IDA); photoinhibition (IMP); protein dephosphorylation (IEA); regulation of stomatal opening (IMP); response to abscisic acid (IMP); response to heat (IMP); response to osmotic stress (IMP); response to water deprivation (IMP)
Domains: Protein phosphatase 2C; Protein phosphatase 2C (PP2C)-like domain; Protein phosphatase 2C, manganese/magnesium aspartate binding site

Together, these records describe ABI2, protein phosphatase 2C 77 (Arabidopsis thaliana).